# The Transmembrane 127 (TMEM127) Family (TC 9.B.419)

Transporter Classification Database family. Class 9: Incompletely Characterized Transport Systems; subclass 9.B: Putative transport proteins. 5 transport systems.

9.B.419.1.1  TMEM127 of 238 aas and 4 TMSs in a 1 + 3 TMS arrangement. Its topology and trafficking have been studied (Flores et al. 2020).
Example: TMEM127 of Homo sapiens
Protein: TMEM127 (O75204) - Transmembrane protein 127 - Homo sapiens (Human) - 4 TMS - Cell membrane / Multi-pass membrane protein

9.B.419.1.2  Uncharacterized protein of 232 aas and 4 TMSs in a 1 + 3 TMS arrangement.
Example: UP of Daphnia pulex (Water flea)
Protein: E9G056 - Uncharacterized protein - Daphnia pulex (Water flea) - 3 TMS

9.B.419.1.3  TMEM127 homolog of 233 aas and 4 TMSs in a 1 + 3 TMS arrangement.
Example: TMEM127 of Xenopus tropicalis (tropical clawed frog)
Protein: KAE8628632.1 - hypothetical protein XENTR_v10000145 - Xenopus tropicalis - 4 TMS

9.B.419.1.4  Uncharacterized protein of 237 aas and 6 TMSs.
Example: UP of Dendroctonus ponderosae (Mountain pine beetle)
Protein: U4U2Y3 - Uncharacterized protein - Dendroctonus ponderosae (Mountain pine beetle) - 6 TMS

9.B.419.1.5  Uncharacterized protein of 249 aas and 4 or 5 TMSs in a 1 + 3 or 4 TMS arrangement.
Example: UP of Enterobius vermicularis (human pinworm)
Protein: VDD92157.1 - unnamed protein product - Enterobius vermicularis - 5 TMS